MNXR206297: reaction in the MetaNetX namespace

Reaction: 1-Eicosatrienoylglycerophosphoethanolamine (Delta 11, 14, 17), Lpe (20:3) [side 1] = 1-Eicosatrienoylglycerophosphoethanolamine (Delta 11, 14, 17), Lpe (20:3) [side 2]
Mass and charge balanced. Transport between compartments.
Compounds:
- 1-Eicosatrienoylglycerophosphoethanolamine (Delta 11, 14, 17), Lpe (20:3) (MNXM1560719; vmhM:pe203_hs), C25H46NO7P, charge 0, SMILES CCC=CCC=CCC=CCCCCCCCCCC(=O)OCC(O)COP(=O)(O)OCCN

The same reaction in each source database:
- VMH PE203_HSt1e: 1-Eicosatrienoylglycerophosphoethanolamine (Delta 11, 14, 17), Lpe (20:3) [extracellular] => 1-Eicosatrienoylglycerophosphoethanolamine (Delta 11, 14, 17), Lpe (20:3) [cytosol]
